Participants:
- beta-D-galactosyl-(1->3)-N-acetyl-D-galactosamine [β-D-Galp-(1→3)-D-GalpNAc]: CHEBI:546807; formula C14H25NO11, charge 0; SMILES CC(=O)N[C@H]1C(O)O[C@H](CO)[C@H](O)[C@@H]1O[C@@H]1O[C@H](CO)[C@H](O)[C@H](O)[C@H]1O
- GDP-beta-L-fucose [GDP-β-L-fucose(2−)]: CHEBI:57273; formula C16H23N5O15P2, charge -2; SMILES C[C@@H]1O[C@H](OP(=O)([O-])OP(=O)([O-])OC[C@H]2O[C@@H](n3cnc4c(=O)[nH]c(N)nc43)[C@H](O)[C@@H]2O)[C@@H](O)[C@H](O)[C@@H]1O
- alpha-L-fucosyl-(1->2)-beta-D-galactosyl-(1->3)-N-acetyl-D-galactosamine [α-L-Fucp-(1→2)-β-D-Galp-(1→3)-D-GalpNAc]: CHEBI:84728; formula C20H35NO15, charge 0; SMILES CC(=O)N[C@H]1C(O)O[C@H](CO)[C@H](O)[C@@H]1O[C@@H]1O[C@H](CO)[C@H](O)[C@H](O)[C@H]1O[C@@H]1O[C@@H](C)[C@@H](O)[C@@H](O)[C@@H]1O
- GDP [GDP(3−)]: CHEBI:58189; formula C10H12N5O11P2, charge -3; SMILES Nc1nc2c(ncn2[C@@H]2O[C@H](COP(=O)([O-])OP(=O)([O-])[O-])[C@@H](O)[C@H]2O)c(=O)[nH]1
- H(+) [hydron]: CHEBI:15378; formula H, charge 1; SMILES [H+]
Reaction SMILES (left to right): CC(=O)N[C@H]1C(O)O[C@H](CO)[C@H](O)[C@@H]1O[C@@H]1O[C@H](CO)[C@H](O)[C@H](O)[C@H]1O.C[C@@H]1O[C@H](OP(=O)([O-])OP(=O)([O-])OC[C@H]2O[C@@H](N3/C=N\C4=C3N=C(N)NC4=O)[C@H](O)[C@@H]2O)[C@@H](O)[C@H](O)[C@@H]1O>>CC(=O)N[C@H]1C(O)O[C@H](CO)[C@H](O)[C@@H]1O[C@@H]1O[C@H](CO)[C@H](O)[C@H](O)[C@H]1O[C@@H]1O[C@@H](C)[C@@H](O)[C@@H](O)[C@@H]1O.NC1=NC2=C(N=CN2[C@@H]2O[C@H](COP(=O)([O-])OP(=O)([O-])[O-])[C@@H](O)[C@H]2O)C(=O)N1.[H+]
Status: approved, chemically balanced.

Enzymes curated in Swiss-Prot (31 proteins, 23 organisms):
- Bos taurus (Bovine): FUT1, Galactoside alpha-(1,2)-fucosyltransferase 1 (F6Q1T7; physiological direction left-to-right; experimental; PMID:10814703); FUT2, Galactoside alpha-(1,2)-fucosyltransferase 2 (Q28113; physiological direction left-to-right; experimental; PMID:10814703)
- Alouatta belzebul (Red-handed howler monkey): FUT1, Galactoside alpha-(1,2)-fucosyltransferase 1 (Q866E1; physiological direction left-to-right; by similarity)
- Alouatta caraya (Black howler monkey): FUT1, Galactoside alpha-(1,2)-fucosyltransferase 1 (Q866E4; physiological direction left-to-right; by similarity)
- Aotus azarae (Azara's night monkey) (Simia azarae): FUT1, Galactoside alpha-(1,2)-fucosyltransferase 1 (Q866E6; physiological direction left-to-right; by similarity)
- Aotus nancymaae (Ma's night monkey): FUT1, Galactoside alpha-(1,2)-fucosyltransferase 1 (Q866E7; physiological direction left-to-right; by similarity)
- Ateles belzebuth (White-bellied spider monkey): FUT1, Galactoside alpha-(1,2)-fucosyltransferase 1 (Q866C7; physiological direction left-to-right; by similarity)
- Gorilla gorilla gorilla (Western lowland gorilla): FUT2, Galactoside alpha-(1,2)-fucosyltransferase 2 (O77486; physiological direction left-to-right; by similarity); FUT1, Galactoside alpha-(1,2)-fucosyltransferase 1 (Q9TUD4; physiological direction left-to-right; by similarity)
- Homo sapiens (Human): FUT1, Galactoside alpha-(1,2)-fucosyltransferase 1 (P19526; physiological direction left-to-right; by similarity); FUT2, Galactoside alpha-(1,2)-fucosyltransferase 2 (Q10981; physiological direction left-to-right; by similarity)
- Hylobates lar (Lar gibbon) (White-handed gibbon): FUT2, Galactoside alpha-(1,2)-fucosyltransferase 2 (Q9TTC7; physiological direction left-to-right; by similarity)
- Lagothrix lagotricha (Brown woolly monkey) (Humboldt's woolly monkey): FUT1, Galactoside alpha-(1,2)-fucosyltransferase 1 (Q866C9; physiological direction left-to-right; by similarity)
- Leontocebus fuscicollis (Brown-mantled tamarin) (Saguinus fuscicollis): FUT1, Galactoside alpha-(1,2)-fucosyltransferase 1 (Q866D2; physiological direction left-to-right; by similarity)
- Leontopithecus chrysomelas (Golden-headed lion tamarin) (Midas chrysomelas): FUT1, Galactoside alpha-(1,2)-fucosyltransferase 1 (Q866D6; physiological direction left-to-right; by similarity)
- Mico humeralifer (Black and white tassel-ear marmoset) (Callithrix humeralifera): FUT1, Galactoside alpha-(1,2)-fucosyltransferase 1 (Q866D9; physiological direction left-to-right; by similarity)
- Mus musculus (Mouse): Fut1, Galactoside alpha-(1,2)-fucosyltransferase 1 (O09160; physiological direction left-to-right; by similarity); Fut2, Galactoside alpha-(1,2)-fucosyltransferase 2 (Q9JL27; physiological direction left-to-right; by similarity)
- Oryctolagus cuniculus (Rabbit): FUT1, Galactoside alpha-(1,2)-fucosyltransferase 1 (Q10979; physiological direction left-to-right; by similarity); FUT2, Galactoside alpha-(1,2)-fucosyltransferase 2 (Q10983; physiological direction left-to-right; by similarity)
- Pan troglodytes (Chimpanzee): FUT2, Galactoside alpha-(1,2)-fucosyltransferase 2 (O77485; physiological direction left-to-right; by similarity); FUT1, Galactoside alpha-(1,2)-fucosyltransferase 1 (Q9TUD6; physiological direction left-to-right; by similarity)
- Plecturocebus brunneus (Brown titi monkey) (Callicebus brunneus): FUT1, Galactoside alpha-(1,2)-fucosyltransferase 1 (Q866C5; physiological direction left-to-right; by similarity)
- Pongo pygmaeus (Bornean orangutan): FUT2, Galactoside alpha-(1,2)-fucosyltransferase 2 (O77487; physiological direction left-to-right; by similarity)
- Rattus norvegicus (Rat): Fut1, Galactoside alpha-(1,2)-fucosyltransferase 1 (Q10980; physiological direction left-to-right; by similarity); Fut2, Galactoside alpha-(1,2)-fucosyltransferase 2 (Q10984; physiological direction left-to-right; by similarity)
- Saimiri boliviensis boliviensis (Bolivian squirrel monkey): FUT1, Galactoside alpha-(1,2)-fucosyltransferase 1 (Q866F0; physiological direction left-to-right; by similarity)
- Saimiri sciureus (Common squirrel monkey): FUT1, Galactoside alpha-(1,2)-fucosyltransferase 1 (Q866F1; physiological direction left-to-right; by similarity)
- Sapajus apella (Brown-capped capuchin) (Cebus apella): FUT1, Galactoside alpha-(1,2)-fucosyltransferase 1 (Q866E8; physiological direction left-to-right; by similarity)
- Sus scrofa (Pig): FUT2, Galactoside alpha-(1,2)-fucosyltransferase 2 (Q10982; physiological direction left-to-right; by similarity); FUT1, Galactoside alpha-(1,2)-fucosyltransferase 1 (Q29043; physiological direction left-to-right; by similarity)

Literature: PMID:10814703

These participants make up RHEA:62964: beta-D-galactosyl-(1->3)-N-acetyl-D-galactosamine + GDP-beta-L-fucose = alpha-L-fucosyl-(1->2)-beta-D-galactosyl-(1->3)-N-acetyl-D-galactosamine + GDP + H(+)
